a holo-PCPI domain within [AprJ NRPS] (cpd48607) in ModelSEED biochemistry

formula C14H26N3O8PR2S, charge 0; SMILES *[NH2+][C@@H](COP(=O)([O-])OCC(C)(C)[C@@H](O)C(=O)NCCC(=O)NCCS)C(*)=O

MetaCyc AprJ-PCP1-Domain

Formed in:
- S-Adenosyl-L-methionine + L-alanyl-[PCPII domain within AprJ NRPS] + apratoxin intermediate-[PCPI domain within AprJ NRPS] <=> S-Adenosyl-homocysteine + 2 H+ + a holo-PCPI domain within [AprJ NRPS] + apratoxin intermediate-[PCPII domain within AprJ NRPS] (rxn57750)
Consumed in:
- ATP + L-Tyrosine + a holo-PCPI domain within [AprJ NRPS] <=> PPi + AMP + tyrosyl-[PCPI domain within AprJ NRPS] (rxn57857)